MNXR168901: acyl-lipid Delta(12)-acetylenase

Reaction: 2 Fe(II)-[cytochrome b5] (MNXM1090125) + a (9Z,12Z)-octadecadienoyl-containing glycerolipid (MNXM162256) + O2 (MNXM735438) = 2 Fe(III)-[cytochrome b5] (MNXM1090126) + a (9Z)-octadec-9-en-12-ynoyl-containing glycerolipid (MNXM146708) + 2 H2O (WATER)
Not balanced or not checked.
Compounds:
- Fe(II)-[cytochrome b5] (MNXM1090125; rheaG:10438)
- a (9Z,12Z)-octadecadienoyl-containing glycerolipid (MNXM162256; chebi:88351), C18H31O*, charge 0, SMILES [*]C(=O)CCCCCCC/C=C\C/C=C\CCCCC
- O2 (MNXM735438; chebi:15379), O2, charge 0, SMILES O=O
- Fe(III)-[cytochrome b5] (MNXM1090126; rheaG:10439)
- a (9Z)-octadec-9-en-12-ynoyl-containing glycerolipid (MNXM146708; chebi:88260), C18H29O*, charge 0, SMILES [*]C(=O)CCCCCCC/C=C\CC#CCCCCC
- H2O (WATER; mnx:WATER), H2O, charge 0, SMILES [H]O[H]
EC numbers: 1.14.19.39 (acyl-lipid Delta(12)-acetylenase)

The same reaction in each source database:
- Rhea 46552: a (9Z,12Z)-octadecadienoyl-containing glycerolipid + 2 Fe(II)-[cytochrome b5] + O2 + 2 H(+) = a (9Z)-octadec-9-en-12-ynoyl-containing glycerolipid + 2 Fe(III)-[cytochrome b5] + 2 H2O
